Automatic matches of the figure's words to Homo sapiens gene names (unchecked): HGF, PTEN, TSC1, TSC2, RHEB, TFEB, TFE3, MITF, HMOX1, FNIP1, FNIP2, FLCN, EPO, RBX1, CUL2, KEAP1, EGFR, FH, SDHC, SDHA, SDHD, SDHB, FES, BAP1, PBRM1, SMARCB1, CDKN2A, CDKN2B, CDK4, CDK6

Caption: The dysregulated signaling pathways in RCC. RCC is caused by several signaling pathways, such as HIF, MET kinase, mTOR, TCA cycle, cell cycle regulation, and chromatin modification and regulation. Brown tags represent a gene that causes RCC via germline or somatic alterations, such as VHL (von Hippel–Lindau), BAP1 (BRCA1-associated protein 1), PBRM1 (polybromo 1), MET, PTEN (phosphatase and tensin homolog), TSC1/2 (tuberous sclerosis 1/2), FLCN (folliculin), MiTF (microphthalmia-associated transcription factor), SDHB/C/D (succinate dehydrogenase B/C/D), FH (fumarate hydratase), and CDKN2B (cyclin-dependent kinase inhibitor 2B). Orange tags represent a gene that is frequently mutated in sporadic RCCs, such as SDHA, TFEB (transcriptional factor EB), TFE3 (transcriptional factor E3), SMARCB1, and CDKN2A. The blue arrow indicates the activation pathway, and the red line indicates signal transduction suppression. Acronyms: PHDs (prolyl hydroxylases), HGF (hepatocyte growth factor), EPO (erythropoietin), AMPK (AMP-activated protein kinase), FNIP1/2 (folliculin-interacting protein 1/2), RHEB (ras-homolog expressed in brain), VEGF (vascular endothelial growth factor), PDGF (platelet-derived growth factor), TETs (ten-eleven translocations), and KDMs (lysine-specific demethylases).
Paper: The Role of Ferric Nitrilotriacetate in Renal Carcinogenesis and Cell Death: From Animal Models to Clinical Implications. Yasumasa Okazaki. Cancers (Basel). 2022 Mar;14(6):1495. PMC8946552, F2
Pathway figure: Ferric Nitrilotriacetate in Renal Carcinogenesis and Cell Death: From Animal Models to Clinical Implications
